FZD10: pathway-derived functional interactions
Reactome functional interaction network. Organism: Homo sapiens.

FZD10 acts on [catalysis] CTNNB1, DVL1, DVL2, DVL3.
FZD10 is functionally linked, without direction, to [same complex, shared input] LRP5, LRP6, WNT1, WNT10A, WNT10B, WNT11, WNT16, WNT2, WNT2B, WNT3, WNT3A, WNT4, WNT5A, WNT5B, WNT6, WNT7A, WNT7B, WNT8A, WNT8B, WNT9A, WNT9B.